Organism: Homo sapiens
Source: HGNC, mainclass

Members (9):
1. LRBA, LYST, NBEA, NBEAL1, NBEAL2, NSMAF, WDFY3, WDFY4, WDR81

Category: BEACH domain containing